ADAM15 (ADAM metallopeptidase domain 15)
Signalling relations curated in SPIKE. Organism: Homo sapiens.

Interacts with: NCK1 [PMID 16374509]; NPHP1 [PMID 16374509]; ABL1 [PMID 11741929]; FYN (IP) [PMID 11741929, 16713569]; SRC (IP) [PMID 11741929, 16189514]; ARHGEF6 [PMID 16374509]; YES1 [PMID 16374509]; TRIP13 (IP) [PMID 16189514]; ARHGEF7 [PMID 16374509]; GRB2 (IP) [PMID 11741929, 16189514]; HCK (IP) [PMID 11741929, 16189514]; SH3RF3 [PMID 16374509]; SNX33 [PMID 16374509]; SORBS2 [PMID 16374509]; LYN [PMID 16374509]; LCK (IP) [PMID 11741929, 16189514]; SH3GL2 (IP) [PMID 10531379, 16713569]; SH3PXD2A [PMID 16374509]; PACSIN3 (Y2H) [PMID 16374509, 17145710]; SORBS1 [PMID 16374509]; MAD2L2 (Y2H) [PMID 10531379, 17145710]; SH3GLB1 [PMID 16374509]; SNX9 (IP) [PMID 10531379, 16189514, 16374509]